Category: Glycosaminoglycan biosynthesis - chondroitin sulfate
Organism: Homo sapiens
Source: KEGG-PC, pathway

Members (7):
- B3GALT6, B3GAT2, B4DT06, B4GALT7, CHPF2, CHSY1, CSGALNACT2